Candidate Mus musculus genes, from OCR of the figure and alias matching: Osr1, ci, Sgk1

Caption: In mice fed a high-salt diet, the WNK-OSR1/SPAK-NCC phosphorylation cascade is down-regulated through a low plasma aldosterone level (left panel). However, this newly-described insulin signaling pathway, which is independent of aldosterone, increases phosphorylation of Akt through PI3K and activates the WNK-OSR1/SPAK-NCC phosphorylation cascade. As a result, phosphorylation of NCC in hyperinsulinemic mice fed a high-salt diet is not down-regulated effectively (right panel).
Paper: PI3K/Akt Signaling Pathway Activates the WNK-OSR1/SPAK-NCC Phosphorylation Cascade in Hyperinsulinemic db/db Mice. Hidenori Nishida, et al. Hypertension. ;60(4):981-990. PMC3743028, F12
Pathway figure: PI3K/Akt Signaling Pathway Activates the WNK-OSR1/SPAK-NCC Phosphorylation Cascade in Hyperinsulinemic db/db Mice
